Two HEB-dependent pathways of GDT17 cell development
HEB is required for the specification of fetal IL-17-producing γδ T cells. Tracy S. H. In, et al. Nat Commun. 2017;8:2004. PMC5722817, F9

Model for two HEB-dependent pathways of γδT17 cell development. Uncommitted γδ T-cell precursors (circle on the left) encounter TCR signals that induce them to enter Pathway 1 (unboxed) or Pathway 2 (orange box), depending on the strength of ERK activity downstream of the TCR signal. Pathway 1 involves upregulation of CD73, and is favored by Id3 activity. Pathway 2 proceeds without CD73 upregulation, and entry into this pathway is dependent on HEB activity. High ERK signalling leads to the upregulation of Id3, which suppresses HEB function and thereby inhibits Pathway 2. Most cells in Pathway 1 become IFNγ-producing γδT1 cells. In the fetal thymus, these are mostly Vγ5+ cells, whereas they are mostly Vγ4+ and Vγ1+ cells in the postnatal thymus. A minority of Pathway 1 CD24+CD73+ cells become CD73+ γδT17 cells that are RORγt+ and express mostly Vγ4. HEB-deficient cells can take this pathway, but the resulting CD73+ RORγt+ cells are severely defective in IL-17 production. Pathway 1 generation of γδT17 cells is mostly restricted to the neonatal period. Pathway 2 leads to the generation of CD73− RORγt+ γδT17 cells that mostly express Vγ6, and this pathway is restricted to fetal and early neonatal life. Pathway 1 generation of γδT1 cells appears to be independent of HEB. Circles indicate cells at distinct developmental stages, arrows indicate developmental progression

Text mining of the figure suggests these Homo sapiens genes: CD24, IFNG, ID3, SOX4
